benthiocarb
Anguilla anguilla, Comparative Toxicogenomics Database, MeSH C037925

Benthiocarb results in decreased activity of protein:
- ACHE (PMID 10048205)

Effects on cell and tissue processes:
- benthiocarb results in decreased ATP hydrolysis activity, in Gills (PMID 14575684)
- benthiocarb results in decreased ATP hydrolysis activity, in Muscles (PMID 14575684)
